MNXR113752: reaction in the MetaNetX namespace

Reaction: Paxillinol (MNXM1100345) = paxilline (MNXM68989)
Not balanced or not checked.

The same reaction in each source database:
- KEGG R10410: beta-Paxitriol <=> Paxilline
- ModelSEED rxn40217: beta-Paxitriol = 2 H+ + Paxilline
